Relations of Homo sapiens EVI2A in Comparative Toxicogenomics Database, through Pathway Commons
Gene-to-gene relations here were derived automatically, often by joining two papers through a shared chemical. They need not mean that one gene acts on the other.

EVI2A has its expression controlled by ESR2 [PMID 19059307]; INS [PMID 28628672].
EVI2A is affected by (-)-anisomycin [PMID 24247028]; 1-nitropyrene [PMID 19041380]; 17beta-estradiol [PMID 14699072, 20660070]; 2,3,7,8-tetrachlorodibenzodioxine [PMID 17101203]; 3-isobutyl-1-methyl-7H-xanthine [PMID 28628672]; Arsenic Trioxide [PMID 24356939]; BKM120 [PMID 36139627]; Lactic Acid [PMID 30851411]; S-(1,2-dichlorovinyl)-L-cysteine [PMID 35811015]; aristolochic acid A [PMID 33212167]; benzene [PMID 20359517]; benzo[a]pyrene [PMID 24356939, 27901495]; bisphenol A [PMID 28628672]; butanal [PMID 26079696]; calcitriol [PMID 26485663]; cyclophosphamide [PMID 24356939]; deoxynivalenol [PMID 24247028]; dexamethasone [PMID 28628672]; dichloromethane [PMID 20359517]; ethylbenzene [PMID 20359517]; fluoxetine [PMID 24356939]; hexachlorocyclohexane [PMID 24356939]; indometacin [PMID 28628672]; ionomycin [PMID 24247028]; lipopolysaccharide [PMID 35811015].
EVI2A is affected by methyl methanesulfonate [PMID 23649840]; nickel atom [PMID 24768652, 25583101]; o-xylene [PMID 20359517]; ochratoxin A [PMID 24356939]; ozone [PMID 35430440]; progesterone [PMID 18070364, 20660070]; raloxifene hydrochloride [PMID 19059307]; silicon dioxide [PMID 25895662]; sirolimus [PMID 24356939]; sotorasib [PMID 36139627]; tamoxifen [PMID 19059307]; temozolomide [PMID 31758290]; thapsigargin [PMID 24247028]; toluene [PMID 20359517, 22166486]; trametinib [PMID 36139627]; trichloroethene [PMID 20359517]; valproic acid [PMID 29154799].